Potential mechanisms of MenSCs therapy for NPC1
Menstrual blood-derived endometrial stem cells ameliorate neuroinflammation and apoptosis through JAK2/STAT3 signaling pathway in NPC1 mutant cell and mice. Lihong Guan, et al. Stem Cell Res Ther. 2025;16(NA). PMC12395760, F9

The potential mechanisms of MenSCs therapy for NPC1. (A) Activation of JAK2/STAT3 signaling pathway in cells with Npc1 gene deletion. (B) MenSCs inhibit activation of JAK2/STAT3 signaling pathway in cells with Npc1 gene deficiency. →represents activation, ⊥represents inhibition

Automatic matches of the figure's words to Mus musculus gene names (unchecked): Stat3, Jak2, Il1
